# Protein phosphatase 1 regulatory subunit 15A (gene PPP1R15A, UniProt O75807, HMDBP14465); also called Growth arrest and DNA damage-inducible protein GADD34, Myeloid differentiation primary response protein MyD116 homolog

Organism: Homo sapiens
Specific function: Recruits the serine/threonine-protein phosphatase PP1 to dephosphorylate the translation initiation factor eIF-2A/EIF2S1, thereby reversing the shut-off of protein synthesis initiated by stress-inducible kinases and facilitating recovery of cells from stress. Down-regulates the TGF-beta signaling pathway by promoting dephosphorylation of TGFB1 by PP1. May promote apoptosis by inducing TP53 phosphorylation on 'Ser-15'.
Domains: PP1c_bdg (PF10488)

## Associated metabolites
TGF-beta

## Pathways
Protein processing in endoplasmic reticulum (map04141)

## Gene Ontology
Biological process: apoptotic process; response to DNA damage stimulus; intrinsic apoptotic signaling pathway in response to endoplasmic reticulum stress; cell cycle arrest; positive regulation of phosphoprotein phosphatase activity; response to endoplasmic reticulum stress; negative regulation of protein dephosphorylation; negative regulation of phosphoprotein phosphatase activity; negative regulation of PERK-mediated unfolded protein response; positive regulation of endoplasmic reticulum stress-induced eIF2 alpha dephosphorylation; positive regulation of peptidyl-serine dephosphorylation; positive regulation of translational initiation in response to stress; protein localization to endoplasmic reticulum; regulation of translational initiation by eIF2 alpha dephosphorylation
Cellular component: endoplasmic reticulum membrane; cytosol; cytoplasm; endoplasmic reticulum; mitochondrion; membrane; Golgi apparatus; mitochondrial outer membrane; protein phosphatase type 1 complex
Molecular function: protein kinase binding; protein phosphatase 1 binding; protein phosphatase regulator activity; protein phosphatase activator activity

## References
PMID 14702039, PMID 15489334, PMID 11517336, PMID 11564868, PMID 15705855, PMID 10490642, PMID 23186163, PMID 9153226, PMID 8139541, PMID 12016208, PMID 14635196, PMID 12556489, PMID 12724406, PMID 14718519, PMID 19131336, PMID 21518769, PMID 24092754